Ligand: IFNA1
Organism: Homo sapiens
Protein name: Interferon alpha-1

Receptors in cell-cell communication lists:
1. IFNAR1 (Interferon alpha/beta receptor 1): listed by CellTalkDB, ConnectomeDB2025, Guide to Pharmacology (via LIANA), HPMR (via LIANA), LRdb, NicheNet v1, NicheNet v2, Pavlicev 2017, Qiao 2014, Ramilowski 2015, connectomeDB2020, iTALK; secreted ligand; literature supported; PMID 11698684, 7932753, 17174979
2. IFNAR2 (Interferon alpha/beta receptor 2): listed by CellTalkDB, ConnectomeDB2025, Guide to Pharmacology (via LIANA), HPMR (via LIANA), LRdb, NicheNet v1, NicheNet v2, Pavlicev 2017, Qiao 2014, Ramilowski 2015, connectomeDB2020, iTALK; secreted ligand; literature supported; PMID 11698684, 17174979, 21856167
3. IFNAR1+IFNAR2: listed by CellChatDB (via LIANA), CellChatDB v2, CellPhoneDB v5, Cellinker (via LIANA), ICELLNET (via LIANA), ICELLNET v2, LIANA consensus; IFN-I signalling; secreted signaling; KEGG: hsa04060; Signaling by Interferon; ligand-receptor; Cytokine: type 2; PMID 9208871, 15032600
4. CR2 (Complement receptor type 2): listed by CellPhoneDB (via LIANA), CellTalkDB, Cellinker (via LIANA), ConnectomeDB2025, LIANA consensus, Qiao 2014; PMID 16785534
5. IFNA2+IFNAR1+IFNAR2: listed by CellPhoneDB (via LIANA)